Candidate Homo sapiens genes, from OCR of the figure and alias matching: MTOR, VEGFC, VEGFD, VEGFA

Caption: Potential mechanism of rapamycin’s anti-angiogenic and anti-lymphangiogenic effects in melanoma. Rapamycin blocks the mTOR signaling pathway in melanoma cells and leads to the decrease of the secretion of VEGF-A and VEGF-C. Rapamycin also blocks the mTOR signaling pathway in ECs or LECs and leads to the decrease of the expression of VEGFR-2 and VEGFR-3. Therefore, inhibition of both the VEGF-A/VEGFR-2 axis and the VEGF-C/VEGFR-3 axis results in the suppressed angiogenesis and lymphangiogenesis in the tumor.
Paper: Rapamycin suppresses angiogenesis and lymphangiogenesis in melanoma by downregulating VEGF-A/VEGFR-2 and VEGF-C/VEGFR-3 expression. Min Wang, et al. Onco Targets Ther. 2019;12:4643-4654. PMC6580124, F7
Pathway figure: Mechanism of rapamycin’s anti-angiogenic and anti-lymphangiogenic effects in melanoma
